Organism: Homo sapiens

Receptors in cell-cell communication lists:
PRLR (Prolactin receptor): listed by CellCall (via LIANA), CellTalkDB, Cellinker (via LIANA), Guide to Pharmacology (via LIANA), LIANA consensus, LRdb, NicheNet v1, NicheNet v2, OmniPath ligrecextra, Pavlicev 2017, Ramilowski 2015, iTALK; literature supported; stimulation; PMID 26198319, 32196115
GHR (Growth hormone receptor): listed by NicheNet v2, Pavlicev 2017

Ligand: CSH2
Protein name: Chorionic somatomammotropin hormone 2